MNXR183391: H2:polysulfide oxidoreductase

Reaction: H2 (MNXM1108018) + trisulfide(2-) (MNXM740987) = hydrogen sulfide (MNXM1366460)
Not balanced or not checked.
Compounds:
- H2 (MNXM1108018; chebi:18276), H2, charge 0, SMILES [H][H]
- trisulfide(2-) (MNXM740987; chebi:29398), S3, charge -2, SMILES [S-]S[S-]
- hydrogen sulfide (MNXM1366460; chebi:29919), HS, charge -1, SMILES [H][S-]
EC numbers: 1.12.98.4 (sulfhydrogenase)

The same reaction in each source database:
- ModelSEED rxn40203 (H2:polysulfide oxidoreductase): H2 + Polysulfide = H2S
